Organism: Homo sapiens

Regulation collected from pathway and interaction resources:
1. CRX (Cone-rod homeobox protein) induces transcription of [this gene product] [ExTRI, NTNU.Curated; PMID 10783262]
2. NRL (Neural retina-specific leucine zipper protein) induces transcription of [this gene product] [ExTRI, NTNU.Curated; PMID 10783262]

Intercellular roles and location: intracellular, transmembrane

Target: FSCN2
Identifier: O14926
Protein name: Fascin-2